Automatic matches of the figure's words to Homo sapiens gene names (unchecked): TDO2, TSTD1, KMO, IDO1

Caption: One of the main metabolic pathways of dietary L-tryptophan (L-Trp) in the brain is the kynurenine pathway (KP). The rate-limiting step of this pathway is the conversion of L-Trp to L-Kynurenine (L-Kyn) by indoleamine 2,3-dioxygenase (IDO) and tryptophan 2,3-dioxygenase (TDO). Through three pathways L-kynurenine is converted into kynurenic acid (KYNA), 3-hydroxykynurenine (3-HK) and anthranilic acid (ANA). The next step of the pathway is the conversion of 3-HK and ANA into 3-hydroxyanthranilic acid (3-HAA). 3-HAA, through several enzimatic reactions is converted into the final kynurenine pathway products picolinic acid (PIC) and quinolinic acid (QUIN). Finally, QUIN generates nicotinamide, and ultimately NAD+/NADP+
Paper: The Kynurenine Pathway in the Acute and Chronic Phases of Cerebral Ischemia. María Isabel Cuartero, et al. Curr Pharm Des. ;22(8):1060-1073. PMC4972938, Fig. 2
Pathway figure: The Kynurenine Pathway in the Acute and Chronic Phases of Cerebral Ischemia
